# Cyclolaudenol
KEGG compound C22175
Also called: (24S)-24-Methylcycloart-25-en-3beta-ol

Properties
  Formula: C31H52O
  Exact mass: 440.4018
  Mol weight: 440.74

Reactions
  S-Adenosyl-L-methionine + Cycloartenol <=> S-Adenosyl-L-homocysteine + Cyclolaudenol (R12458, EC 2.1.1.142)

Cross-references
  CAS: 511-61-5
  PubChem: 405226366
